BioModels BIOMD0000000659: Cursons2015 - Regulation of ERK-MAPK signaling in human epidermis

Organism: Homo sapiens
Publication: PMID 26209520
Annotated as: GO:0019722, GO:0000165, GO:0043408, KEGG map04010

Cursons2015 - Regulation of ERK-MAPK signaling in human epidermis
Model comparing the abundance of phosphorylated MAPK signalling proteins and calcium signalling in the epidermis.
This model is described in the article:
Regulation of ERK-MAPK signaling in human epidermis.
Cursons J, Gao J, Hurley DG, Print CG, Dunbar PR, Jacobs MD, Crampin EJ.
BMC Syst Biol 2015; 9: 41
Abstract:
The skin is largely comprised of keratinocytes within the interfollicular epidermis. Over approximately two weeks these cells differentiate and traverse the thickness of the skin. The stage of differentiation is therefore reflected in the positions of cells within the tissue, providing a convenient axis along which to study the signaling events that occur in situ during keratinocyte terminal differentiation, over this extended two-week timescale. The canonical ERK-MAPK signaling cascade (Raf-1, MEK-1/2 and ERK-1/2) has been implicated in controlling diverse cellular behaviors, including proliferation and differentiation. While the molecular interactions involved in signal transduction through this cascade have been well characterized in cell culture experiments, our understanding of how this sequence of events unfolds to determine cell fate within a homeostatic tissue environment has not been fully characterized.We measured the abundance of total and phosphorylated ERK-MAPK signaling proteins within interfollicular keratinocytes in transverse cross-sections of human epidermis using immunofluorescence microscopy. To investigate these data we developed a mathematical model of the signaling cascade using a normalized-Hill differential equation formalism.These data show coordinated variation in the abundance of phosphorylated ERK-MAPK components across the epidermis. Statistical analysis of these data shows that associations between phosphorylated ERK-MAPK components which correspond to canonical molecular interactions are dependent upon spatial position within the epidermis. The model demonstrates that the spatial profile of activation for ERK-MAPK signaling components across the epidermis may be maintained in a cell-autonomous fashion by an underlying spatial gradient in calcium signaling.Our data demonstrate an extended phospho-protein profile of ERK-MAPK signaling cascade components across the epidermis in situ, and statistical associations in these data indicate canonical ERK-MAPK interactions underlie this spatial profile of ERK-MAPK activation. Using mathematical modelling we have demonstrated that spatially varying calcium signaling components across the epidermis may be sufficient to maintain the spatial profile of ERK-MAPK signaling cascade components in a cell-autonomous manner. These findings may have significant implications for the wide range of cancer drugs which therapeutically target ERK-MAPK signaling components.

Compartments: cytoplasm (size 1) GO:0005737; nucleus (size 0.5) GO:0005634

Species
- Rafc [cytoplasm]: symbol pRaf_cyto; initial 0.5; fixed; UniProt P04049 RAF1
- MEKc [cytoplasm]: symbol pMEK_cyto; initial 0.8; fixed; UniProt Q02750 MAP2K1
- ERKc [cytoplasm]: symbol pERK_cyto; initial 0.7; fixed; UniProt P28482 MAPK1
- MEKn [nucleus]: symbol pMEK_nuc; initial 0.4; fixed; UniProt Q02750 MAP2K1
- ERKn [nucleus]: symbol pERK_nuc; initial 0.2; fixed; UniProt P28482 MAPK1
- Ca [cytoplasm]: initial 0.7632; fixed; CHEBI:39124
- CaM [cytoplasm]: symbol CaM_memb; initial 0.72675; fixed; UniProt P0DP23 CALM1

Rules and equations
- numCytoToNucVolRatio = 2 + 5 * numTissuePos / 7
- funcHillCaToRaf = numHillWeight * numHillBeta * Ca^numHillCoeff / (numHillK^numHillCoeff + Ca^numHillCoeff)
- funcHillCaMToRaf = numHillWeight * numHillBeta * CaM_memb^numHillCoeff / (numHillK^numHillCoeff + CaM_memb^numHillCoeff)
- funcHillERKToRaf = numHillWeight * numHillBeta * pERK_nuc^numHillCoeff / (numHillK^numHillCoeff + pERK_nuc^numHillCoeff)
- funcHillRafToMEK = numHillWeight * numHillBeta * pRaf_cyto^numHillCoeff / (numHillK^numHillCoeff + pRaf_cyto^numHillCoeff)
- funcHillMEKToERKCyto = numHillWeight * numHillBeta * pMEK_cyto^numHillCoeff / (numHillK^numHillCoeff + pMEK_cyto^numHillCoeff)
- funcHillMEKToERKNuc = numHillWeight * numHillBeta * pMEK_nuc^numHillCoeff / (numHillK^numHillCoeff + pMEK_nuc^numHillCoeff)
- funcHillERKToERKNuc = numHillWeight * numHillBeta * pERK_nuc^numHillCoeff / (numHillK^numHillCoeff + pERK_nuc^numHillCoeff)
- d(pRaf_cyto)/dt = 1 / numHillTau * (numTotalRafInputs * numHillMax - pRaf_cyto)
- d(pMEK_cyto)/dt = 1 / numHillTau * (funcHillRafToMEK * numHillMax - pMEK_cyto - numMEKCytoToNucParam * pMEK_cyto + 1 / numCytoToNucVolRatio * numMEKNucToCytoParam * pMEK_nuc)
- d(pERK_cyto)/dt = 1 / numHillTau * (funcHillMEKToERKCyto * numHillMax - pERK_cyto - numERKCytoToNucParam * pERK_cyto + 1 / numCytoToNucVolRatio * numERKNucToCytoParam * pERK_nuc)
- d(pMEK_nuc)/dt = 1 / numHillTau * (-pMEK_nuc - numMEKNucToCytoParam * pMEK_nuc + numCytoToNucVolRatio * numMEKCytoToNucParam * pMEK_cyto)
- d(pERK_nuc)/dt = 1 / numHillTau * ((funcHillMEKToERKNuc - funcHillERKToERKNuc) * numHillMax - pERK_nuc - numERKCytoToNucParam * pERK_nuc + numCytoToNucVolRatio * numERKNucToCytoParam * pERK_cyto)

Parameters
numTissuePos (Tissue_Pos) = 0.5 1; numCaInputBaseline (Ca_Baseline) = 0.754 1; numCaInputAmp (Ca_Amp) = 0.092 1; numCaMInputBaseline (CaM_Baseline) = 0.363 1; numCaMInputAmp (CaM_Amp) = 0.485 1; numHillCoeff (Hill_Coeff) = 1.4 1; numHillWeight (Hill_Weight) = 1 1; numHillMax (Hill_Max) = 1 1; numHillTau (Hill_Tau) = 1 1; numHillEC50 (Hill_EC50) = 0.5 1; numMEKCytoToNucParam (MEK_CtoN) = 0.05 1; numMEKNucToCytoParam (MEK_NtoC) = 0.5 1
numERKCytoToNucParam (ERK_CtoN) = 0.01 1; numERKNucToCytoParam (ERK_NtoC) = 0.01 1; numHillBeta (Hill_Beta) = 2.56 1; numHillK (Hill_K) = 1.37 1; numTotalRafInputs (TotalRafInputs) = 0 1

Events
- Position 0: when numTissuePos >= 0, set Ca = numCaInputBaseline + numCaInputAmp * numTissuePos / 5, CaM_memb = numCaMInputBaseline + numCaMInputAmp * (numTissuePos + 1) / 2
- Position 1: when numTissuePos >= 1, set CaM_memb = numCaMInputBaseline + numCaMInputAmp * exp(1 - numTissuePos)
- Position 5: when numTissuePos >= 5, set Ca = numCaInputBaseline + numCaInputAmp * (7 - numTissuePos) / 2, CaM_memb = 0
- Total Rafc input less than 0: when funcHillCaToRaf - funcHillCaMToRaf - funcHillERKToRaf <= 0, set numTotalRafInputs = 0
- Total Raf input greater than 0: when funcHillCaToRaf - funcHillCaMToRaf - funcHillERKToRaf > 0, set numTotalRafInputs = funcHillCaToRaf - funcHillCaMToRaf - funcHillERKToRaf